aluminum phosphate
Homo sapiens, Comparative Toxicogenomics Database, MeSH C012714

Aluminum phosphate results in increased secretion of protein modified form:
- CASP1 (PMID 17404311)

Interactions in context:
- [aluminum phosphate co-treated with K-12 lipopolysaccharide] results in increased activity of and results in increased cleavage of CASP1 protein (PMID 17404311)
- [aluminum phosphate co-treated with K-12 lipopolysaccharide] results in increased secretion of CASP1 protein modified form (PMID 17404311)
- aluminum phosphate results in increased activity of and results in increased cleavage of CASP1 protein (PMID 17404311)
- [aluminum phosphate co-treated with K-12 lipopolysaccharide] results in increased secretion of IL18 protein (PMID 17404311)
- [aluminum phosphate co-treated with K-12 lipopolysaccharide] results in increased secretion of IL1B protein modified form (PMID 17404311)
